TPP1: pathway-derived functional interactions
Reactome functional interaction network. Organism: Homo sapiens.

- TPP1 is acted on by [expression control] FOS.